Organism: Homo sapiens
Source: Surfaceome, subclasses

Members (9):
- ABCC1, ABCC10, ABCC11, ABCC12, ABCC2, ABCC3, ABCC4, ABCC5, ABCC9

Category: ABCC;Active_transporters